MNXR132420: unspecific monooxygenase

Reaction: [(1S,2R,4S,7R,9R,10R,11S,12R)-11-acetyloxy-2-(acetyloxymethyl)-10-hydroxy-1,5-dimethylspiro[8-oxatricyclo[7.2.1.02,7]dodec-5-ene-12,2'-oxirane]-4-yl] 3-methylbutanoate + O2 + NADPH = 3' Hydroxylated T2 Toxin + NADP(+) + H2O
Not balanced or not checked.
EC numbers: 1.14.14.1 (unspecific monooxygenase)

The same reaction in each source database:
- SABIO-RK 13877: NADPH + O2 + T-2 Toxin = H2O + NADP+ + 3' Hydroxylated T2 Toxin
